Reaction: NADH + CO2 + 2-oxobutanoate = D-erythro-3-Methylmalate + NAD(+)
Not balanced or not checked.
Compounds:
- NADH (MNXM10; chebi:57945), C21H27N7O14P2, charge -2, SMILES NC(=O)C1=CN([C@@H]2O[C@H](COP(=O)([O-])OP(=O)([O-])OC[C@H]3O[C@@H](N4C=NC5=C4N=CN=C5N)[C@H](O)[C@@H]3O)[C@@H](O)[C@H]2O)C=CC1
- CO2 (MNXM13; chebi:16526), CO2, charge 0, SMILES O=C=O
- 2-oxobutanoate (MNXM159; chebi:16763), C4H5O3, charge -1, SMILES CCC(=O)C(=O)[O-]
- D-erythro-3-Methylmalate (MNXM725945; biggM:r3mmal)
- NAD(+) (MNXM8; chebi:57540), C21H26N7O14P2, charge -1, SMILES NC(=O)C1=CC=C[N+]([C@@H]2O[C@H](COP(=O)([O-])OP(=O)([O-])OC[C@H]3O[C@@H](N4C=NC5=C4N=CN=C5N)[C@H](O)[C@@H]3O)[C@@H](O)[C@H]2O)=C1

The same reaction in each source database:
- BiGG: 2-Oxobutanoate + CO2 CO2 + Nicotinamide adenine dinucleotide - reduced = Nicotinamide adenine dinucleotide + D-erythro-3-Methylmalate

Names: D-erythro-3-methylmalate: NAD oxidoreductase

Source identifiers: BiGG ERTHMMOR
MetaNetX MNXR156181
